1-O-Vanilloyl-beta-D-glucose (cpd31120) in ModelSEED biochemistry

formula C14H18O9, charge 0, mass 330.0951; SMILES COc1cc(C(=O)O[C@@H]2O[C@H](CO)[C@@H](O)[C@H](O)[C@H]2O)ccc1O; InChIKey YROOZUQRTLHXIO-DIACKHNESA-N

Synonyms: 1-O-(4-hydroxy-3-methoxybenzoyl)-beta-D-glucopyranose; 1-O-(4-hydroxy-3-methoxybenzoyl)-beta-D-glucose

KEGG C20470; MetaCyc CPD-15006; ChEBI 71512

Formed in:
- UDP-glucose + Vanillate <=> UDP + 1-O-Vanilloyl-beta-D-glucose (rxn53368)
Consumed in:
- Cyanidin 3-O-glucoside + 1-O-Vanilloyl-beta-D-glucose <=> H+ + Vanillate + Cyanidin 3,7-di-O-beta-D-glucoside (rxn40108, EC 2.4.1.300)
- Pelargonidin 3-glucoside + 1-O-Vanilloyl-beta-D-glucose => H+ + Vanillate + Pelargonidin 3,7-di-O-beta-D-glucoside (rxn40136)
- Mirtillin + 1-O-Vanilloyl-beta-D-glucose <=> H+ + Vanillate + Delphinidin 3,7-di-O-beta-D-glucoside (rxn40137)
- Mirtillin + 1-O-Vanilloyl-beta-D-glucose => H+ + Vanillate + Delphin (rxn43200, EC 2.4.1.299)
- Cyanidin 3-O-glucoside + 1-O-Vanilloyl-beta-D-glucose => H+ + Vanillate + cyanidin-3,5-diglucoside (rxn44178)
- Pelargonidin 3-glucoside + 1-O-Vanilloyl-beta-D-glucose => H+ + Vanillate + pelargonidin-3,5-diglucoside (rxn48416)